Transcription factor: Satb2 (special AT-rich sequence binding protein 2)
Species: Mus musculus
Database: TRRUST v2
Content: regulatory links found by sentence-based text mining and checked by hand

Activated targets (1):
- Upf3b (UPF3 regulator of nonsense transcripts homolog B (yeast)): PMID 23925499

Repressed targets (1):
- Trp63 (transformation related protein 63): PMID 21965674
